UBP13 (SGD:S000000163)
Organism: Saccharomyces cerevisiae S288C
Type: Gene Ontology causal activity model

Annotated activities:
- UBP13 has cysteine-type deubiquitinase activity [direct assay: PMID 11076031]
- UBP13 acts in free ubiquitin chain depolymerization [mutant phenotype: PMID 11076031]
- UBP13 has zinc ion binding [automatically integrated combinatorial: PMID 30358795]
Other statements:
- UBP13 has no recorded location [no data found: GO_REF:0000015]